A lipid-related gene of Macaca mulatta (LIPID MAPS Proteome Database).

This is SREBF1, sterol regulatory element-binding protein 1-like (Macaca mulatta).